PYCARD: innate immunity interactions
Curated in InnateDB. Organism: Homo sapiens.

- Complex of 3 interactors (physical association). affinity chromatography technology, embryonic kidney cell line, PMID 16037825
- Complex of 3 interactors (physical association). affinity chromatography technology, embryonic kidney cell line, PMID 16037825; anti tag coimmunoprecipitation, embryonic kidney cell line, PMID 16037825
- Complex of 3 interactors (physical association). anti bait coimmunoprecipitation, endothelial cell, microvascular endothelial cell, PMID 21575908
- Complex of 3 interactors (physical association). anti bait coimmunoprecipitation, monocyte, peripheral blood, PMID 23871209
- Complex of 3 interactors (physical association). anti tag coimmunoprecipitation, embryonic kidney cell line, PMID 12646168
- Complex of 3 interactors (physical association). anti tag coimmunoprecipitation, epithelial cell, embryonic kidney cell line, PMID 26638072
- Complex of 4 interactors (physical association). anti bait coimmunoprecipitation, monocyte, peripheral blood, PMID 15030775
- Complex of 4 interactors (physical association). anti tag coimmunoprecipitation, monocyte, peripheral blood, PMID 15030775
- Complex of 4 interactors (physical association). coimmunoprecipitation, monocyte, peripheral blood, PMID 15030775
- Complex of 5 interactors (physical association). anti bait coimmunoprecipitation, astrocyte of the cerebral cortex, PMID 23625868
- Complex of 6 interactors (physical association). fluorescence microscopy, monocyte, peripheral blood, PMID 24803432
- IKBKB physically interacts with PYCARD (physical interaction). coimmunoprecipitation, monocyte, peripheral blood, PMID 12486103
- MEFV physically interacts with PYCARD (physical interaction). coimmunoprecipitation, monocyte, peripheral blood, PMID 17431422; two hybrid, PMID 14595024; anti tag coimmunoprecipitation, embryonic kidney cell line, PMID 17964261; two hybrid, PMID 11498534
- MEFV physically interacts with PYCARD (physical interaction; MEFV dna). coimmunoprecipitation, monocyte, peripheral blood, PMID 17431422; two hybrid, PMID 14595024; anti tag coimmunoprecipitation, embryonic kidney cell line, PMID 17964261; two hybrid, PMID 11498534
- NLRP1 interacts with PYCARD (physical association). anti bait coimmunoprecipitation, epithelial cell, embryonic kidney cell line, PMID 21252346
- NLRP3 interacts with PYCARD (physical association). anti tag coimmunoprecipitation, kidney cell line, PMID 19158675; two hybrid, PMID 19337385; anti bait coimmunoprecipitation, endothelial cell, microvascular endothelial cell, PMID 21575908; anti tag coimmunoprecipitation, epithelial cell, embryonic kidney cell line, PMID 15030775; two hybrid, embryonic kidney cell line, PMID 11786556; anti tag coimmunoprecipitation, epithelial cell, embryonic kidney cell line, PMID 25686105
- PYCARD interacts with AIM2 (physical association). anti tag coimmunoprecipitation, kidney cell line, PMID 19158675; coimmunoprecipitation, monocyte, peripheral blood, PMID 19158675; pull down, PMID 19158676; anti bait coimmunoprecipitation, monocyte, peripheral blood, PMID 19158676; anti tag coimmunoprecipitation, PMID 24237704
- PYCARD interacts with CASP1 (physical association). two hybrid, PMID 19337385; pull down, PMID 11967258; anti tag coimmunoprecipitation, epithelial cell, embryonic kidney cell line, PMID 11967258; anti bait coimmunoprecipitation, fibroblast, lung fibroblast cell line, PMID 21385879
- PYCARD interacts with DDX58 (physical association). anti bait coimmunoprecipitation, monocyte, peripheral blood, PMID 19915568; anti bait coimmunoprecipitation, epithelial cell, bronchial epithelial cell line, PMID 23592984
- PYCARD interacts with IFI16 (physical association). anti bait coimmunoprecipitation, endothelial cell, microvascular endothelial cell, PMID 21575908
- PYCARD interacts with NLRC4 (physical association). two hybrid, PMID 19337385; pull down, PMID 11967258
- PYCARD interacts with NLRP2 (physical association). affinity chromatography technology, PMID 15456791; anti tag coimmunoprecipitation, epithelial cell, embryonic kidney cell line, PMID 15030775
- PYCARD interacts with PYDC1 (physical association). two hybrid, PMID 19337385; surface plasmon resonance, PMID 18362139
- PYCARD physically associates with PYCARD (physical association). two hybrid, PMID 19337385
- PYCARD physically interacts with BAX (physical interaction). coimmunoprecipitation, epithelial cell, breast adenocarcinoma cell line, PMID 14730312; anti tag coimmunoprecipitation, epithelial cell, osteosarcoma cell line, PMID 14730312; pull down, epithelial cell, breast adenocarcinoma cell line, PMID 14730312
- PYCARD physically interacts with CASP1 (physical interaction). gst pull down, PMID 14634131; anti tag coimmunoprecipitation, kidney cell line, PMID 14634131; coimmunoprecipitation, monocyte, peripheral blood, PMID 14634131; coimmunoprecipitation, kidney cell line, PMID 16585594
- PYCARD physically interacts with CHUK (physical interaction). coimmunoprecipitation, monocyte, peripheral blood, PMID 12486103
- PYCARD physically interacts with NLRC4 (physical interaction). gst pull down, PMID 14634131; anti tag coimmunoprecipitation, kidney cell line, PMID 14634131; two hybrid, PMID 11374873
- PYCARD physically interacts with NLRP10 (physical interaction). anti tag coimmunoprecipitation, embryonic kidney cell line, PMID 15096476
- PYCARD physically interacts with NLRP2 (physical interaction). anti tag coimmunoprecipitation, embryonic kidney cell line, PMID 15030775; anti tag coimmunoprecipitation, embryonic kidney cell line, PMID 15456791; coimmunoprecipitation, monocyte, peripheral blood, PMID 15456791
- PYCARD physically interacts with NLRP3 (physical interaction). anti tag coimmunoprecipitation, embryonic kidney cell line, PMID 15030775; anti tag coimmunoprecipitation, embryonic kidney cell line, PMID 12615073; two hybrid, PMID 11786556
- PYCARD physically interacts with PYDC1 (physical interaction). anti tag coimmunoprecipitation, embryonic kidney cell line, PMID 17178784; pull down, PMID 12656673; anti tag coimmunoprecipitation, embryonic kidney cell line, PMID 12656673
- RIPK2 physically interacts with PYCARD (physical interaction). gst pull down, PMID 14634131; anti tag coimmunoprecipitation, kidney cell line, PMID 14634131
- TP53 physically interacts with PYCARD (physical interaction). chromatin immunoprecipitation assays, epithelial cell, osteosarcoma cell line, PMID 14730312